Causal activity model. Organism: Danio rerio.

1. activity of vps18 [mutant phenotype: PMID 41526335]
   is causally upstream of or within neutrophil apoptotic process [mutant phenotype: PMID 41526335]

Gene products: vps18

Model: Neutrophil maturation enabled by vps18 Drer